Organism: Homo sapiens

Regulation collected from pathway and interaction resources:
- AR (Androgen receptor) regulates transcription of [this gene product] [HTRIdb; PMID 20610535]

Intercellular roles and location: intracellular

Target: NUDT19
Identifier: A8MXV4
Protein name: Acyl-coenzyme A diphosphatase NUDT19